Organism: Homo sapiens

## Subunits
Transcription elongation factor B polypeptide 1 (TCEB1, UniProt Q15369). SIII, also known as elongin, is a general transcription elongation factor that increases the RNA polymerase II transcription elongation past template-encoded arresting sites. Subunit A is transcriptionally active and its transcription activity is strongly enhanced by binding to the dimeric complex of the SIII regulatory subunits B and C (elongin BC complex).
Transcription elongation factor B polypeptide 2 (TCEB2, UniProt Q15370). SIII, also known as elongin, is a general transcription elongation factor that increases the RNA polymerase II transcription elongation past template-encoded arresting sites. Subunit A is transcriptionally active and its transcription activity is strongly enhanced by binding to the dimeric complex of the SIII regulatory subunits B and C (elongin BC complex).
Ubiquitin carboxyl-terminal hydrolase 33 (USP33, UniProt Q8TEY7), EC 3.4.19.12. Deubiquitinating enzyme involved in various processes such as cellular migration and beta-2 adrenergic receptor/ADRB2 recycling. Involved in cell migration via its interaction with intracellular domain of ROBO1, leading to regulate the Slit signaling. Plays a role in commissural axon guidance cross the ventral midline of the neural tube in a Slit-dependent manner, possibly by mediating the deubiquitination of ROBO1. Acts as a regulator of G-protein coupled receptor (GPCR) signaling by mediating the deubiquitination of beta-arrestins (ARRB1 and ARRB2) and beta-2 adrenergic receptor (ADRB2). Plays a central role in ADRB2 recycling and resensitization after prolonged agonist stimulation by constitutively binding ADRB2, mediating deubiquitination of ADRB2 and inhibiting lysosomal trafficking of ADRB2. Upon dissociation, it is probably transferred to the translocated beta-arrestins, leading to beta-arrestins deubiquitination and disengagement from ADRB2. This suggests the existence of a dynamic exchange between the ADRB2 and beta- arrestins. Deubiquitinates DIO2, thereby regulating thyroid hormone regulation. Mediates deubiquitination of both 'Lys-48'- and 'Lys-63'-linked polyubiquitin chains
Von Hippel-Lindau disease tumor suppressor (VHL, UniProt P40337). Involved in the ubiquitination and subsequent proteasomal degradation via the von Hippel-Lindau ubiquitination complex. Seems to act as target recruitment subunit in the E3 ubiquitin ligase complex and recruits hydroxylated hypoxia-inducible factor (HIF) under normoxic conditions. Involved in transcriptional repression through interaction with HIF1A, HIF1AN and histone deacetylases. Ubiquitinates, in an oxygen-responsive manner, ADRB2.

Enzyme or complex: VHL-VDU1-TCEB1-TCEB2 complex